L-lysine biosynthesis via DAP pathway in Exiguobacterium sp. (strain ATCC BAA-1283 / AT1b)

Class: Amino-acid biosynthesis

Sub-pathway: (S)-tetrahydrodipicolinate from L-aspartate
Step 3 of 4: 4-hydroxy-tetrahydrodipicolinate synthase, gene dapA (EAT1b_2262), UniProt C4L2D2, EC 4.3.3.7
  L-aspartate 4-semialdehyde + pyruvate = (2S,4S)-4-hydroxy-2,3,4,5-tetrahydrodipicolinate + H2O + H(+) [RHEA:34171]
  Location: Cytoplasm
  Function: Catalyzes the condensation of (S)-aspartate-beta-semialdehyde [(S)-ASA] and pyruvate to 4-hydroxy-tetrahydrodipicolinate (HTPA).
  Evidence for the pathway: by sequence model
Step 4 of 4: 4-hydroxy-tetrahydrodipicolinate reductase, gene dapB (EAT1b_2263), UniProt C4L2D3, EC 1.17.1.8
  (S)-2,3,4,5-tetrahydrodipicolinate + NAD(+) + H2O = (2S,4S)-4-hydroxy-2,3,4,5-tetrahydrodipicolinate + NADH + H(+) [RHEA:35323]
  (S)-2,3,4,5-tetrahydrodipicolinate + NADP(+) + H2O = (2S,4S)-4-hydroxy-2,3,4,5-tetrahydrodipicolinate + NADPH + H(+) [RHEA:35331]
  Location: Cytoplasm
  Evidence for the pathway: by sequence model

Sub-pathway: LL-2,6-diaminopimelate from (S)-tetrahydrodipicolinate (acetylase route)
Step 1 of 3: 2,3,4,5-tetrahydropyridine-2,6-dicarboxylate N-acetyltransferase, gene dapH (EAT1b_2264), UniProt C4L2D4, EC 2.3.1.89
  (S)-2,3,4,5-tetrahydrodipicolinate + acetyl-CoA + H2O = L-2-acetamido-6-oxoheptanedioate + CoA [RHEA:13085]
  Evidence for the pathway: by sequence model
